CWC25 (SGD:S000005189)
GO-CAM causal activity model. Organism: Saccharomyces cerevisiae S288C.

Annotated activities:
- CWC25 has first spliceosomal transesterification activity [PMID 37858289]
- CWC25 acts in mRNA splicing, via spliceosome [PMID 19935684]
Other statements:
- CWC25 (part of U2-type spliceosomal complex) [PMID 11884590]